Ganglioside-GQ1c (cpd36609) in ModelSEED biochemistry

formula C89H143N6O55R, charge -4; SMILES *C(=O)N[C@@H](CO[C@@H]1O[C@H](CO)[C@@H](O[C@@H]2O[C@H](CO)[C@H](O[C@@H]3O[C@H](CO)[C@H](O)[C@H](O[C@@H]4O[C@H](CO)[C@H](O)[C@H](O[C@]5(C(=O)[O-])C[C@H](O)[C@@H](NC(C)=O)[C@H]([C@H](O)[C@H](O)CO)O5)[C@H]4O)[C@H]3NC(C)=O)[C@H](O[C@]3(C(=O)[O-])C[C@H](O)[C@@H](NC(C)=O)[C@H]([C@H](O)[C@@H](CO)O[C@]4(C(=O)[O-])C[C@H](O)[C@@H](NC(C)=O)[C@H]([C@H](O)[C@@H](CO)O[C@]5(C(=O)[O-])C[C@H](O)[C@@H](NC(C)=O)[C@H]([C@H](O)[C@H](O)CO)O5)O4)O3)[C@H]2O)[C@H](O)[C@H]1O)[C@H](O)/C=C/CCCCCCCCCCCCC

Synonyms: GQ1c(4-); IV3Neu5AcII3(Neu5Ac)3Gg4Cer; a ganglioside GQ1c; ganglioside GQ1c (d18:1(4E)); ganglioside GQ1c(4-)

MetaCyc Ganglioside-GQ1c; ChEBI 87791

Formed in:
- CMP-N-acetylneuraminate + Ganglioside-GT1c <=> CMP + H+ + Ganglioside-GQ1c (rxn47939)
- H2O + Ganglioside-GP1c <=> Neu5Ac + Ganglioside-GQ1c (rxn52643)
Consumed in:
- CMP-N-acetylneuraminate + Ganglioside-GQ1c <=> CMP + H+ + Ganglioside-GP1c (rxn43528)
- CMP-N-acetylneuraminate + Ganglioside-GQ1c <=> CMP + H+ + ganglioside GP1calpha (d18:1(4E)) (rxn52474)
- H2O + Ganglioside-GQ1c <=> Neu5Ac + Ganglioside-GT1c (rxn52644)